Compound: Carbinoxamine
KEGG compound C06871

[Properties]
  Formula: C16H19ClN2O
  Exact mass: 290.1186
  Mol weight: 290.79

[Comment]
  Same as: D07617

[Cross-references]
  CAS: 486-16-8
  PubChem: 9088
  ChEBI: 3398
  NIKKAJI: J6.006B
